Automatic matches of the figure's words to Homo sapiens gene names (unchecked): BMP2, RHOA, ITPA, CDC42, RAC1

Caption: Mechanisms underlying the pleiotropic effects of statins in stroke. A schematic of the cholesterol biosynthesis pathway showing the effects of inhibition of 3-hydroxy-3-methylglutaryl-coenzyme A reductase by statins. Decreased isoprenylation of signaling molecules, such as Ras, Rho and Rac, leads to modulation of various signaling pathways. Reproduced with permission from reference © (2005) Annual Reviews. BMP2, bone morphogenetic protein 2; Cdc42, cell division cycle 42 GTP-binding protein; CoA, coenzyme A; eNOS, endothelial nitric oxide synthase; ET1, endothelin-1; HMG, 3-hydroxy-3-methylglutaryl; HO, hydroxy group; OPP, ether-linked pyrophosphate form of the isoprenoid; PAI1, plasminogen activator inhibitor 1; PI3 phosphatidylinositol 3; PP, pyrophosphate; tPA, tissue-type plasminogen activator.
Paper: Drug Insight. Ralph L Sacco, et al. Nat Clin Pract Cardiovasc Med. ;2(11):576-584. PMC2743272, F1
Pathway figure: Mechanisms underlying the pleiotropic effects of statins in stroke
